Class: enzyme

Ligands:
C1-27 (inhibitor, inhibition; pIC50 6.9; human; PMID 32105470)
compound 25 [PMID: 32105470] (inhibitor, inhibition; pIC50 6.6; human; PMID 32105470)

Target: glutathione S-transferase omega 1
Family: Glutathione transferases
Genes: human GSTO1; mouse Gsto1; rat Gsto1